Compound: 26-Desgluco-avenacoside B
KEGG compound C20707

Reactions:
Avenacoside B + H2O <=> 26-Desgluco-avenacoside B + D-Glucose (R10580, EC 3.2.1.188)
